GLUD1P2 (Homo sapiens): relations recorded in Comparative Toxicogenomics Database

GLUD1P2 is affected by Lactic Acid [PMID 30851411].